# RNGTT
Organism: Homo sapiens
Identifier: O60942
Protein name: mRNA-capping enzyme

Regulation collected from pathway and interaction resources:
AR (Androgen receptor) regulates transcription of RNGTT [HTRIdb; PMID 20610535]
FOXP3 (Forkhead box protein P3) regulates transcription of RNGTT [HTRIdb; PMID 20554955]
TP63 (Tumor protein 63) induces transcription of RNGTT [HTRI, HTRIdb, DoRothEA confidence D; PMID 17521434]

Intercellular roles and location: intracellular